Organism: Homo sapiens

Regulation collected from pathway and interaction resources:
- Binding partners, no direction known: GAS2L2 [HuRI, IntAct; PMID 32296183]; KAT5 [HuRI, IntAct; PMID 25416956, 32296183]

Intercellular roles and location: intracellular

Target: DNAAF6
Identifier: Q9NQM4
Protein name: Dynein axonemal assembly factor 6